Regulation of bile acid synthesis
Fifty years of advances in bile acid synthesis and metabolism. David W. Russell. J Lipid Res. 2009 Apr;50(Suppl):S120-S125. PMC2674696, Fig. 3

Regulation of bile acid synthesis. Intermediates and endproducts of the bile acid pathway regulate the expression of two genes in the liver (cholesterol 7α-hydroxylase and sterol 12α-hydroxylase) that synthesize conjugated bile salts through intricate regulatory schemes involving nuclear receptors [farnesoid X receptor (FXR), short heterodimer partner (SHP), liver X receptor (LXR), liver receptor homolog (LRH), hepatocyte nuclear factor 4α (HNF4α)], polypeptide hormones (FGF15) produced in the gut, and hepatic cell surface receptors [fibroblast growth factor 4 receptor (FGFR4)/βKlotho]. See text for details.

Possible Homo sapiens genes, matched automatically to the figure's text: NR0B2, FGFR4, NR1H4
